Tetrahydrofolate interconversion in Thermosynechococcus vestitus (strain NIES-2133 / IAM M-273 / BP-1)

Class: One-carbon metabolism

Member: Bifunctional protein FolD, gene folD (tll0021), UniProt Q8DMU0, EC 1.5.1.5, 3.5.4.9
  (6R)-5,10-methylene-5,6,7,8-tetrahydrofolate + NADP(+) = (6R)-5,10-methenyltetrahydrofolate + NADPH [RHEA:22812]
  (6R)-5,10-methenyltetrahydrofolate + H2O = (6R)-10-formyltetrahydrofolate + H(+) [RHEA:23700]
  Function: Catalyzes the oxidation of 5,10-methylenetetrahydrofolate to 5,10-methenyltetrahydrofolate and then the hydrolysis of 5,10-methenyltetrahydrofolate to 10-formyltetrahydrofolate.
  Evidence for the pathway: by sequence model
Member: Serine hydroxymethyltransferase, gene glyA (tlr2127), UniProt Q8DH33, EC 2.1.2.1
  (6R)-5,10-methylene-5,6,7,8-tetrahydrofolate + glycine + H2O = (6S)-5,6,7,8-tetrahydrofolate + L-serine [RHEA:15481]
  Cofactors: pyridoxal 5'-phosphate
  Location: Cytoplasm
  Function: Catalyzes the reversible interconversion of serine and glycine with tetrahydrofolate (THF) serving as the one-carbon carrier. This reaction serves as the major source of one-carbon groups required for the biosynthesis of purines, thymidylate, methionine, and other important biomolecules. Also exhibits THF-independent aldolase activity toward beta-hydroxyamino acids, producing glycine and aldehydes, via a retro-aldol mechanism.
  Evidence for the pathway: by sequence model
